EC 1.14.13.10, 2,6-dihydroxypyridine 3-monooxygenase (SABIO-RK enzyme)
Other names: 2,6-dihydroxypyridine,NADH:oxygen oxidoreductase (3-hydroxylating); 2,6-dihydroxypyridine oxidase
Class: Oxidoreductases > Acting on paired donors with incorporation of molecular oxygen > With NADH or NADPH as one donor, and incorporation of one atom of oxygen

Reactions measured:
- NADH + H+ + O2 + 2,6-Dihydroxypyridine <-> NAD+ + H2O + 2,3,6-Trihydroxypyridine